Ortholog: type IV pilus assembly protein PilQ
KEGG ortholog K02666
Symbol: pilQ

[Functional classification]
  KEGG Orthology (KO) > Brite Hierarchies > Protein families: signaling and cellular processes > Secretion system
  KEGG Orthology (KO) > Brite Hierarchies > Protein families: signaling and cellular processes > Bacterial motility proteins
  Secretion system > Type II secretion system > Pilin secretion/fimbrial assembly protein
  Bacterial motility proteins > Pilus system > Pilus assembly proteins

[Genes in model organisms]
  Pseudomonas aeruginosa PAO1: pilQ
  Synechocystis sp. PCC 6803: gspD

[Cross-references]
  COG: COG1450
  TC: 3.A.15.2

[References]
  Yoshihara S et al. Mutational analysis of genes involved in pilus structure, motility and transformation competency in the unicellular motile cyanobacterium Synechocystis sp. PCC 6803. Plant Cell Physiol 42:63-73 (2001) doi:10.1093/pcp/pce007
